System-wide biochemical analysis reveals ozonide antimalarials initially act by disrupting Plasmodium falciparum haemoglobin digestion
System-wide biochemical analysis reveals ozonide antimalarials initially act by disrupting Plasmodium falciparum haemoglobin digestion. Carlo Giannangelo, et al. PLoS Pathog. 2020 Jun;16(6):e1008485. PMC7347234, F7

Haemoglobin-derived haem activates peroxide antimalarials within the parasite digestive vacuole. The resulting drug-derived radicals initially damage components proximal to the activation site, including proteases involved in haemoglobin digestion (arrow shown in blue). This leads to disruption of the haemoglobin degradation pathway. To correct for peroxide-induced damage, parasites may respond by increasing the levels of proteases involved in haemoglobin catabolism. Peroxide radicals induce further oxidative insult and cause widespread alkylation of parasite components as the duration of drug exposure is increased (arrows shown in green). This may include damage to lipids, inducing upregulation of the Kennedy Pathways, and proteins involved in other vital parasite functions, such as pyrimidine biosynthesis. To mitigate peroxide-induced cellular damage, the parasite engages a stress response involving translational regulation and the ubiquitin-proteasome systems. Asp, aspartic acid; ATC, aspartate carbamoyltransferase; C-Asp, carbamoyl-aspartate, C-Phos, carbamoyl-phosphate; CCT, choline-phosphate cytidyltransferase; CDP-, cytidine-diphospho-; CEPT, choline/ethanolamine phosphotransferase; Cho, choline; CK, choline kinase; CMP, cytidine monophosphate; CPS, carbamoyl phosphate synthetase; DHO, dihydroorotate; DHODH, dihydroorotate dehydrogenase; DHOtase, dihydroorotase; DV, digestive vacuole; ECT, ethanolamine-phosphate cytidyltransferase; EK, ethanolamine kinase; Etn, ethanolamine; Gln, glutamine; Hb, haemoglobin; OMPDC, orotodine 5’-phosphate decarboxylase; OPRT, orotate phosphoribosyltransferase; PC, phosphatidylcholine; PE, phosphatidylethanolamine; PCho, choline phosphate; PEtn, ethanolamine phosphate; PMT, phosphoethanolamine N-methyltransferase; RBC, red blood cell; UMP, uridine monophosphate.

Possible Homo sapiens genes, matched automatically to the figure's text: NHS, ECT, DHODH, PC
